# Zur regulon

Organism: Microcystis aeruginosa NIES-843
Source: RegPrecise 3
Regulator type: Transcription factor
Regulation mode: repressor
Size: 10 genes in 5 operons
Method: comparative genomics reconstruction; positions are relative to the first gene's start codon

Regulated operons:
- ompZ. Site: CTGAGAACAATAATCATTCTTGT at -40 (score 5.5). Genes: ompZ (MAE_10010): Predicted zink uptake outer membrane protein.
- thrS2-yciC. Site: GCTACAATGATAATCATTATCAT at -34 (score 6). Genes: thrS2 (MAE_31590): Threonyl-tRNA synthetase (EC 6.1.1.3); yciC (MAE_31600): Putative zinc chaperone, COG0523 family.
- folE2-hemB2. Site: ATGATAACGATTATCATTCTAGG at -323 (score 5.9). Genes: folE2 (MAE_22860): GTP cyclohydrolase I (EC 3.5.4.16); hemB2 (MAE_22850): Porphobilinogen synthase (EC 4.2.1.24).
- znuA-znuB. Site: TTCAGAATGATAACGATTCTCAC at -67 (score 4.8). Genes: znuA (MAE_20780): Zinc ABC transporter, substrate-binding pro; znuB (MAE_20770): Zinc ABC transporter, ATP-binding protein.
- alr1197-alr1198-alr1199. Site: GCTAGAATGATTATCATTATCAC at -6 (score 5.6). Genes: alr1197 (MAE_31630): Putative metallochaperone, similar to COG0523 family; alr1198 (MAE_31640): Metallophosphoesterase, COG0622 family; alr1199 (MAE_31650): Metal-dependent phosphatase.

Biological process: Zinc homeostasis
Effector: Zinc ion, (Zn2+)
Regulator family: FUR
Regulator locus tag: MAE_57540
Regulog: Zur - Cyanobacteria
